Cervical cancer contributing pathogenic factors
Resveratrol: Sensitising CD44+ Cervical Cancer Cells to Carboplatin and Mitigating Metastasis. Cayleigh de Sousa, et al. Cancer Med. 2025 Sep;14(17). PMC12400058, F1

Summary of cervical cancer contributing pathogenic factors. High‐risk HPV oncogenesis includes the production of oncogenes, E6 and E7, which promote CCSC production, self‐renewal activities, enhanced CD44 expression, as well as CIN conversion‐induced invasive cervical cancer. Similarly, CCSCs favor increased CD44‐induced survival. CAFs are responsible for upregulating both immune evasion and survival‐promoting properties. Furthermore, CTCs enhance stemness and CD44 expression in cervical cancer cells. Lastly, CD44's variant isoforms and HA ligand binding preference promote poor clinical outcomes due to enhanced EMT pathway upregulation and increased MDR1 expression levels, respectively. Ultimately, all factors contribute to the metastatic and treatment resistance potential of cervical cancer cells. CAFs, Cancer‐associated fibroblasts; CCSC, Cervical cancer stem cell; CD44, Cluster of differentiation 44; CIN, Cervical intraepithelial neoplasia; CTCs, Circulating tumor cells; EMT, Epithelial‐to‐mesenchymal transition; HA, Hyaluronic acid; HPV, Human papillomavirus; MDR1, Multidrug resistance 1. Created with BioRender.com

Possible Homo sapiens genes, matched automatically to the figure's text: TBX1, CD44, KAT2B, ABCB1, TBC1D9, LINC02145, ITK, SLC22A3
